Regulon: Purine regulon
Species: Streptococcus agalactiae 2603V/R
Database: RegPrecise 3
Biological process: Purine metabolism
Effector: Adenine; Guanine
Regulator family: RF00167
Regulog: Purine - Streptococcaceae
Regulator type: RNA regulatory element
Size: 2 genes in 1 operons
Method: comparative genomics reconstruction; positions are relative to the first gene's start codon

Regulated operons:
- xpt-pbuX. Element: ACAATTAAATATATG... at -201 (score 51.5). Genes: xpt (SAG1086): Xanthine phosphoribosyltransferase (EC 2.4.2.22); pbuX (SAG1085): Xanthine/uracil permease.
